Compound: Obtusin
KEGG compound C17040

[Properties]
- Formula: C18H16O7
- Exact mass: 344.0896
- Mol weight: 344.31

[Classification]
- Lipids > PK  Polyketides > PK13 Aromatic polyketides > PK1304 Anthracenes and phenanthrenes
- Phytochemical compounds > Polyketides > Anthraquinones > Anthraquinone type

[Cross-references]
- CAS: 70588-05-5
- PubChem: 96023518
- NIKKAJI: J816.770B
